Caption: How radiation impacts tumor and immune cells to modulate the immunological response. Right side: Tumor cell (brown) interacts with T cell (blue circle) to suppress response, but radiation-induced cell death releases DAMPs and CRT/gp96, which activate macrophages (irregular blue cells) to produce IFN-γ and IL-12-stimulating CD8 cells, thereby increasing cytotoxic T lymphocytes (CTL, round blue cells). Radiation damage can also directly stimulate macrophage IFN-γ production as well as suppress Treg cells (green cells). Radiation damage to the tumor cell can also initiate DNA and new antigen release. Left side: Antigen processing pathway from immunoproteosome production of peptides to cell surface display for immune recognition.
Paper: Cross Talk between Radiation and Immunotherapy: The Twain Shall Meet. Swaminathan P. Iyer, et al. Radiat Res. ;189(3):219-224. PMC5858718, FIG. 1
Pathway figure: How radiation impacts tumor and immune cells to modulate the immunological response
